Malonyl-CoA biosynthesis in Rhizobium meliloti (strain 1021) (Ensifer meliloti) (Sinorhizobium meliloti)

Class: Lipid metabolism

Sub-pathway: malonyl-CoA from acetyl-CoA
Step 1 of 1: Acetyl-coenzyme A carboxylase carboxyl transferase subunit alpha, gene accA (R02682), UniProt Q92ME2, EC 2.1.3.15
  N(6)-carboxybiotinyl-L-lysyl-[protein] + acetyl-CoA = N(6)-biotinyl-L-lysyl-[protein] + malonyl-CoA [RHEA:54728]
  Location: Cytoplasm
  Function: Component of the acetyl coenzyme A carboxylase (ACC) complex. First, biotin carboxylase catalyzes the carboxylation of biotin on its carrier protein (BCCP) and then the CO(2) group is transferred by the carboxyltransferase to acetyl-CoA to form malonyl-CoA.
  Evidence for the pathway: by sequence model
Step 1 of 1: Acetyl-coenzyme A carboxylase carboxyl transferase subunit beta, gene accD (R00030), UniProt Q92TC7, EC 2.1.3.15
  N(6)-carboxybiotinyl-L-lysyl-[protein] + acetyl-CoA = N(6)-biotinyl-L-lysyl-[protein] + malonyl-CoA [RHEA:54728]
  Location: Cytoplasm
  Evidence for the pathway: by sequence model
